E2/ER/WWOX in initiating protective pathways
WWOX Phosphorylation, Signaling, and Role in Neurodegeneration. Chan-Chuan Liu, et al. Front Neurosci. 2018;12:563. PMC6104168, F5

Role of E2/ER/WWOX in initiating protective pathways. The pathways include: Route I, E2/ER-mediated upregulation of antiapoptotic Bcl-2 family proteins, and downregulation of proapoptotic Bcl-2 family members () (see the route in yellow line). Route II, Activation of the pro-survival ERK/WWOX and PI3K/Akt signaling cascades to block the pro-apoptotic JNK signaling and protect the neural tissues from damages () (route in blue). Route III, E2 activates PI3K via ERα and mERs, followed by activating Akt to phosphorylate GSK-3β at Ser9 for functional inactivation () (route in green). Route IV, The SDR domain of WWOX binds and limits GSK-3β activity for neuroprotection () (route in light blue). Route V, Suppression of GSK-3β (e.g., by WWOX) leads to a reduced β-catenin degradation, which is regulated by E2 through the ERα/PI3K/AKT/GSK-3β signaling pathway () (route in purple). Route VI, In the Wnt/Frizzled signaling pathway, Wnt protein induces the activation of Dvl to block the activity of GSK-3β. Without Wnt, β-catenin is subjected to destruction by the complex of axin, APC, CK1α, and GSK-3β (). Transiently overexpressed WWOX binds Dvl to suppress the Wnt signaling () (route in orange).
